Caption: Schematic diagram of Dupuytren’s disease stages. Evidence has shown that hypoxia due to environmental stimuli may lead to the characteristic increase in inflammatory mediators, including growth factors, following antigen presentation via HLA–T-cell interaction. In turn, fibroblasts differentiate and proliferate causing fibromatosis. This gives rise to fibrous cords and contracture. Autoantibodies have also been shown to be augmented in DD tissue. MCPJ metacarpophalangeal joint, PIPJ proximal interphalangeal joint. The two major pathways are autoimmunity (pathway a) and via hypoxia-mediated fibrosis (pathway b).
Paper: Role of the HLA System in the Pathogenesis of Dupuytren’s Disease. Sara McCarty, et al. Hand (N Y). 2010 Sep;5(3):241-250. PMC2920393, F3
Pathway figure: Schematic diagram of Dupuytren’s disease stages
